Pathway figure: Schematic diagrams showing the potential mechanism in the protective effects of Epothilone B on LPS induced inflammatory bone destruction
Paper: Epothilone B prevents lipopolysaccharide-induced inflammatory osteolysis through suppressing osteoclastogenesis via STAT3 signaling pathway. Yueqi Chen, et al. Aging (Albany NY). 2020 Jun 30;12(12):11698-11716. PMC7343516, F8
Candidate Homo sapiens genes, from OCR of the figure and alias matching: STAT3, 100187907, CTSK, NFATC1, MMP9
